Activation of PPARγ leads to Decrease, Fatty acid β-oxidation
Key event relationship 3818, AOP-Wiki
Upstream event: Activation of PPARγ
Downstream event: Decrease, Fatty acid β-oxidation

Part of:
- Binding and activation of AhR/PPARγ lead to lipid metabolism disorders (AOP 646)